hydrogen peroxide (Homo sapiens): relations recorded in HumanCyc
The pairs below are inferred automatically from reactions and complexes. Any citations are for those, not for the pair itself.

hydrogen peroxide is produced from 2-hydro-beta-NAD(2-); 2-hydro-beta-NADP(4-); 3,3,3-tetraminium(4+); 6-hydro-beta-NAD(2-); 6-hydro-beta-NADP(4-); 9H-xanthine [PMID 1643670, 8343533, 8670112, 12637268, 16087479, 16756494 and 3 more]; D-alpha-amino acid; L-argininium(1+); L-phenylalanine zwitterion [PMID 17356132]; L-tryptophan zwitterion; N(1),N(12)-diacetylsperminium(2+) [PMID 9359869, 11454677]; NAD(P)H; R'C(R)SH; S-[(2E,6E)-farnesyl]-L-cysteine zwitterion; S-prenyl-L-cysteine zwitterion; acetaldehyde; aldehyde; all-trans-retinal; ammonioacetone [PMID 10328770, 12878330]; an aliphatic amine; cadaverine(2+); diamine; dioxygen [PMID 11514595, 15677770, 15972824, 16275926, 17607945, 18192505 and 9 more]; geranial; glycolate [PMID 4705431, 9038835, 10777549, 10978532, 17669354, 18215067].
hydrogen peroxide is produced from heptanal; hydron [PMID 11514595, 15972824, 18192505, 21072051, 22438257, 26308771 and 2 more]; primary amine; proteinogenic amino acid; sarcosine zwitterion.
hydrogen peroxide is used to produce 5-aminopentanoic acid zwitterion; L-methionine (R)-S-oxide zwitterion; L-methionine (S)-S-oxide zwitterion; L-methionine S-oxide; betanidin quinone(2-); dehydroascorbide(1-); diiodine [PMID 1722671]; hypochlorous acid [PMID 206633, 225142, 3032796, 7866270, 9348429, 10519157 and 12 more]; monodehydro-L-ascorbic acid; phenolic radical donor; trimethylarsine oxide.
hydrogen peroxide reacts with 6-amino-2-oxohexanoic acid zwitterion; L-ascorbate; L-methionine zwitterion [PMID 20259080, 23648414]; betanidin; chloride [PMID 206633, 225142, 3032796, 7866270, 9348429, 10519157 and 12 more]; iodide [PMID 67547, 1722671, 3153466, 3475693]; phenolic donor; trimethylarsine.